AMP biosynthesis via de novo pathway in Chlorobaculum parvum (strain DSM 263 / NCIMB 8327) (Chlorobium vibrioforme subsp. thiosulfatophilum)

Class: Purine metabolism

Sub-pathway: AMP from IMP
Step 1 of 2: Adenylosuccinate synthetase, gene purA (Cpar_0217), UniProt B3QQZ0, EC 6.3.4.4
  IMP + L-aspartate + GTP = N(6)-(1,2-dicarboxyethyl)-AMP + GDP + phosphate + 2 H(+) [RHEA:15753]
  Cofactors: Mg(2+)
  Location: Cytoplasm
  Evidence for the pathway: by sequence model
